Reaction: H2O + L-Galactono-1,4-lactone <-> L-Galactonate (SABIO-RK)

Rattus norvegicus: gluconolactonase (EC 3.1.1.17). Source: Aldono- and uronolactonases of animal tissues (PMID 13587494).
  L-Galactono-1,4-lactone + H2O => L-Galactonate; tissue liver; pH 7.55, 25 °C; concentration(L-Galactono-1,4-lactone) 0 to 0.06 M, Km(L-Galactono-1,4-lactone) 0.021 M